# CELE_W07A8.2, Protein W07A8.2 (Caenorhabditis elegans)

Lipid-related gene in the LIPID MAPS Proteome Database (LMP008027). Gene ID 180354. UniProt G5EBV1, G5EC56, G5EGD6.

Synonyms: CELE_W07A8.2
Similarity: Contains 7 ANK repeats.
Similarity: Contains patatin domain.
GO process: lipid metabolic process (IEA)
Domains: Acyl transferase/acyl hydrolase/lysophospholipase; Ankyrin repeat; Ankyrin repeat-containing domain; Patatin/Phospholipase A2-related